An enzyme

Reaction
- betaine + L-homocysteine = dimethylglycine + L-methionine

Reactions in KEGG
- Betaine + L-Homocysteine <=> N,N-Dimethylglycine + L-Methionine (R02821)

Substrates
- betaine; L-homocysteine

Products
- dimethylglycine; L-methionine

Pathways
- Glycine, serine and threonine metabolism (map00260)
- Cysteine and methionine metabolism (map00270)
- One carbon pool by folate (map00670)
- Metabolic pathways (map01100)
- Biosynthesis of secondary metabolites (map01110)

Name of this enzyme: betaine---homocysteine S-methyltransferase
EC 2.1.1.5
Class: Transferases > Transferring one-carbon groups > Methyltransferases
Systematic name: trimethylammonioacetate:L-homocysteine S-methyltransferase
Also called: betaine-homocysteine methyltransferase; betaine-homocysteine transmethylase

Orthologs
- betaine-homocysteine S-methyltransferase (BHMT, K00544): human BHMT

History
- EC 2.1.1.5 created 1961

References
- KLEE WA et al. The synthesis of methionine by enzymic transmethylation. VII. Existence of two separate homocysteine methylpherases on mammalian liver. Biochim Biophys Acta 54:157-64 (1961) PMID:14456704
